Relations of Homo sapiens ATG14 in Comparative Toxicogenomics Database, through Pathway Commons
Gene-to-gene relations here were derived automatically, often by joining two papers through a shared chemical. They need not mean that one gene acts on the other.

ATG14 has its expression controlled by PIK3CA [PMID 20453058]; TNF [PMID 33609687].
ATG14 is affected by 2,2',4,4',5,5'-hexachlorobiphenyl [PMID 23146750]; 2,2',4,4'-Tetrabromodiphenyl ether [PMID 23146750]; 2-(2-amino-3-methoxyphenyl)chromen-4-one [PMID 34439521]; AS1842856 [PMID 33359579]; N(alpha)-methyl-L-tryptophan [PMID 31054353]; N-acetyl-L-cysteine [PMID 34439521]; Selenium [PMID 19244175]; acrolein [PMID 32699268]; aflatoxin B1 [PMID 27153756]; alpha-pinene [PMID 32699268]; astaxanthin [PMID 34439521]; benzo[a]pyrene [PMID 30157460]; bisphenol A [PMID 23146750, 25181051, 30816183, 32528016, 33221593, 34439521 and 1 more]; butanal [PMID 26079696]; cadmium sulfide [PMID 27866839]; cobalt dichloride [PMID 19320972, 19376846, 24386269]; copper(II) sulfate [PMID 19549813]; coumestrol [PMID 19167446]; deoxynivalenol [PMID 31863870]; dexamethasone [PMID 33359579]; doxorubicin [PMID 29803840]; methyl methanesulfonate [PMID 23649840]; mifepristone [PMID 33359579]; ozone [PMID 32699268, 35430440]; pentanal [PMID 26079696].
ATG14 is affected by perfluorooctanoic acid [PMID 23146750]; quercetin [PMID 35688186]; sunitinib [PMID 31533062]; trovafloxacin [PMID 33609687]; urethane [PMID 28818685]; valproic acid [PMID 23179753]; volatile organic compound [PMID 32699268].